Organism: Pseudomonas aeruginosa PAO1
Source: Abasy Atlas
Method: natural decomposition of the regulatory network into locally independent modules

Genes:
- PA0107
- ccoN1: cbb3-type cytochrome C oxidase subunit I
- ccoN2: cbb3-type cytochrome C oxidase subunit I
- ccoO1: cbb3-type cytochrome C oxidase subunit II
- ccoO2: cbb3-type cytochrome C oxidase subunit II
- ccoP1: cytochrome C oxidase cbb3-type subunit CcoP
- ccoP2: cytochrome C oxidase cbb3-type subunit CcoP
- ccoQ1: cytochrome C oxidase cbb3-type subunit CcoQ
- ccoQ2: cytochrome C oxidase cbb3-type subunit CcoQ
- cioA: cyanide insensitive terminal oxidase
- cioB: cyanide insensitive terminal oxidase
- coIII: cytochrome C oxidase subunit III
- coxA: cytochrome C oxidase subunit I
- coxB: cytochrome C oxidase subunit II
- cyoA: cytochrome o ubiquinol oxidase subunit II
- cyoB: cytochrome o ubiquinol oxidase subunit I
- cyoC: cytochrome o ubiquinol oxidase subunit III
- cyoD: cytochrome o ubiquinol oxidase subunit IV
- cyoE2: protoheme IX farnesyltransferase
- roxR: RoxR protein
- roxS: RoxS protein

Regulatory module: Module M22: oxidative phosphorylation
Enriched processes: oxidative phosphorylation (GO:0006119, q = 3.9e-03); aerobic respiration (GO:0009060, q = 4.9e-09); aerobic electron transport chain (GO:0019646, q = 3.9e-03); electron transport chain (GO:0022900, q = 3.5e-04); hydrogen ion transmembrane transport (GO:1902600, q = 8.5e-10)
